Reaction catalysed:
- O-phospho-L-serine + thiosulfate = S-sulfo-L-cysteine + phosphate
Rhea reactions: O-phospho-L-serine + thiosulfate = S-sulfo-L-cysteine + phosphate (RHEA:52420)
Cofactors recorded on its proteins: pyridoxal 5'-phosphate (1)
Pathways recorded on its proteins:
- Amino-acid biosynthesis; L-cysteine biosynthesis (1)

Swiss-Prot proteins (1 in 1 organisms):
- Mycobacterium tuberculosis (strain ATCC 25618 / H37Rv): cysK2 (Q79FV4)

This is EC 2.8.5.1, S-sulfo-L-cysteine synthase (3-phospho-L-serine-dependent).
Class: Transferases (EC 2.-.-.-) > Transferring sulfur-containing groups (EC 2.8.-.-) > Thiosulfotransferases (EC 2.8.5.-)
Comments:
- The enzyme, which has been characterized from the bacterium Mycobacterium tuberculosis, has no activity with O-acetyl-L-serine. cf. EC 2.5.1.144.
